Organism: Homo sapiens
Source: PhosphoSitePlus kinase-substrate dataset
Notation: residue and position, then seven residues on each side, with modifiable residues in lower case

Substrates (6):
- BECN1 (beclin 1): S30 QPLkLDTsFkILDRV (in vivo)
- DENND3 (DENN domain containing 3): S490 ELAPRNSsLRLtDTA (in vitro); S472 THRRMVVsMPNLQDI (in vitro)
- PIK3C3 (phosphatidylinositol 3-kinase catalytic subunit type 3): S249 ESsPILTsFELVKVP (in vivo)
- RPTOR (regulatory associated protein of MTOR complex 1): S792 DKMRRAssYSsLNSL (in vivo); S855 QRVLDtssLtQsAPA (in vivo); S859 DtssLtQsAPAsPtN (in vivo)
- SEC16A (SEC16 homolog A, endoplasmic reticulum export factor): S846 LAQPINFsVSLSNSH (in vivo)
- STING1 (stimulator of interferon response cGAMP interactor 1): S366 QEPELLIsGMEkPLP (in vitro)

Kinase: ULK2 (unc-51 like autophagy activating kinase 2)
